aphidicolan-16beta-ol synthase
EC 4.2.3.42
Class: Lyases > Carbon-oxygen lyases > Acting on phosphates
Systematic name: 9alpha-copalyl-diphosphate diphosphate-lyase (aphidicolan-16beta-ol-forming)
Also called: PbACS

Reaction:
  9alpha-copalyl diphosphate + H2O = aphidicolan-16beta-ol + diphosphate

Reactions in KEGG:
  9alpha-Copalyl diphosphate + H2O <=> Aphidicolan-16beta-ol + Diphosphate (R06313)

Substrates:
  9alpha-copalyl diphosphate; H2O

Products:
  aphidicolan-16beta-ol; diphosphate

Pathways:
  Diterpenoid biosynthesis (map00904)
  Biosynthesis of secondary metabolites (map01110)

Comment:
  This is a bifunctional enzyme which also has EC 5.5.1.14 syn-copalyl diphosphate synthase activity. Aphidicolan-16beta-ol is a precursor of aphidicolin, a specific inhibitor of DNA polymerase alpha (EC 2.7.7.7).

Orthologs:
  aphidicolan-16beta-ol synthase/syn-copalyl-diphosphate synthase (ACS, K12928)

History:
  EC 4.2.3.42 created 2009

References:
  Oikawa H et al. Cloning and functional expression of cDNA encoding aphidicolan-16 beta-ol synthase: a key enzyme responsible for formation of an unusual diterpene skeleton in biosynthesis of aphidicolin. J Am Chem Soc 123:5154-5 (2001) PMID:11457369
  Toyomasu T et al. Cloning of a gene cluster responsible for the biosynthesis of diterpene aphidicolin, a specific inhibitor of DNA polymerase alpha. Biosci Biotechnol Biochem 68:146-52 (2004) PMID:14745177
